Organism: Thermococcus onnurineus (strain NA1)

Sub-pathway: (R)-mevalonate from acetyl-CoA
Step 2 of 3: Hydroxymethylglutaryl-CoA synthase, gene TON_1301, UniProt B6YXH7, EC 2.3.3.10
  acetoacetyl-CoA + acetyl-CoA + H2O => (3S)-3-hydroxy-3-methylglutaryl-CoA + CoA + H(+) [RHEA:10188]
  Evidence for the pathway: by sequence model

Pathway: (R)-mevalonate biosynthesis (metabolic intermediate biosynthesis) in Thermococcus onnurineus (strain NA1).
